Organism: Homo sapiens

Steps in order:

Step 1: TLR6/2 ligand associates with CD14 and CD36 within lipid rafts
Equation: TLR6:TLR2 recognized ligand [extracellular region] + GPI-N345-CD14 [plasma membrane] + 4xPalmC-CD36 [plasma membrane] => TLR6/2 ligand:CD14:CD36 [plasma membrane]
Scavenger receptor CD36 has been reported to function as an essential co-receptor involved in recognition of LTA and certain diacylated lipoproteins and presenting them to the TLR2:TLR6 heterodimer at the cell surface. CD14, a GPI-anchored molecule found on the cell surface of human phagocytes, has been also implicated in TLR2:TLR6 signaling [Stuart L et al 2005; Hoebe KP et al 2005; Triantafilou M et al 2006; Nilsen NJ et al 2008]
Where:
  TLR6:TLR2 recognized ligand = any of Clostridial peptidoglycan, Diacyl lipopeptide, LTA, mip
  Clostridial peptidoglycan = peptidoglycan
  LTA = lipoteichoic acid
  GPI-N345-CD14: with N-asparaginyl-glycosylphosphatidylinositolethanolamine at 345
  4xPalmC-CD36: with S-palmitoyl-L-cysteine at 3, S-palmitoyl-L-cysteine at 464, S-palmitoyl-L-cysteine at 466, S-palmitoyl-L-cysteine at 7
  TLR6/2 ligand:CD14:CD36 = complex of TLR6:TLR2 recognized ligand, GPI-N345-CD14, 4xPalmC-CD36
References, PMID: 16061696, 16880211, 18178856, 18458151, 15690042
Next: step 2

Step 2: TLR6:TLR2 is recruited to ligand:CD14:CD36
Equation: TLR6/2 ligand:CD14:CD36 + TLR6:TLR2 => TLR6:TLR2:ligand:CD14:CD36
Location: plasma membrane
TLR2 - in combination with TLR6 - plays a major role in recognizing lipoteichoic acid (LTA) and peptidoglycan wall products from Gram-positive bacteria, as well as Mycobacterial diacylated lipopeptides.
Where:
  TLR6:TLR2 = complex of TLR2, TLR6
  TLR6:TLR2:ligand:CD14:CD36 = complex of TLR6/2 ligand:CD14:CD36, TLR6:TLR2
References, PMID: 10364168, 18178856, 10426996, 10549626, 10490993, 11123271, 14977973
Leads on, in another pathway, to: Activated TLR2/4 interacts with MAL (TIRAP)

Participating genes (sub-pathways included) (112): AGER, ALPK1, APP, ATF1, ATF2, BTK, BTRC, CASP8, CD14, CD36, CHUK, CREB1, CUL1, DUSP3, DUSP4, DUSP6, DUSP7, ECSIT, ELK1, FBXW11, FGA, FGB, FGG, FOS, HMGB1, IKBIP, IKBKB, IKBKG, IRAK1, IRAK2, IRAK3, IRAK4, JUN, LRRC14, LY96, MAP2K1, MAP2K3, MAP2K4, MAP2K6, MAP2K7, MAP3K1, MAP3K7, MAP3K8, MAPK1, MAPK10, MAPK11, MAPK14, MAPK3, MAPK7, MAPK8, MAPK9, MAPKAPK2, MAPKAPK3, MEF2A, MEF2C, MYD88, N4BP1, NFKB1, NFKB2, NFKBIA, NFKBIB, NKIRAS1, NKIRAS2, NLRC5, NLRX1, NOD1, NOD2, PELI1, PELI2, PELI3, PPP2CA, PPP2CB, PPP2R1A, PPP2R1B, PPP2R5D, RELA, RIPK2, RPS27A, RPS6KA1, RPS6KA2, RPS6KA3, RPS6KA5, S100A1, S100A12, S100A8, S100A9, S100B, SAA1, SIGIRR, SKP1, SOCS1, TAB1, TAB2, TAB3, TIFA, TIRAP, TLR1, TLR2, TLR4, TLR6, TNIP2, TP53, TRAF2, TRAF6, UBA52, UBB, UBC, UBE2N, UBE2V1, USP14, USP18, VRK3
Chlamydia trachomatis D/UW-3/CX genes: mip
Neisseria meningitidis MC58 genes: porB
Severe acute respiratory syndrome coronavirus 2 genes: N

Pathway: Toll Like Receptor TLR6:TLR2 Cascade
Reactome R-HSA-168188; GO: toll-like receptor TLR6:TLR2 signaling pathway (GO:0038124)

Parent pathway: Toll Like Receptor 2 (TLR2) Cascade
Child pathways:
- MyD88:MAL(TIRAP) cascade initiated on plasma membrane

TLR2 and TLR4 recognize different bacterial cell wall components. While TLR4 is trained onto Gram-negative lipopolysaccharide components, TLR2 - in combination with TLR6 - plays a major role in recognizing peptidoglycan wall products from Gram-positive bacteria, as well as Mycobacterial diacylated lipopeptides. In particular, TLR6 appears to participate in discriminating the subtle differences between dipalmitoyl and tripalmitoyl cysteinyl residues (Okusawa et al. 2004).
References, PMID: 14977973